Protein lipoylation via endogenous pathway in Salmonella newport (strain SL254)

Class: Protein modification

Sub-pathway: protein N(6)-(lipoyl)lysine from octanoyl-[acyl-carrier-protein]
Step 2 of 2: Lipoyl synthase, gene lipA (SNSL254_A0688), UniProt B4SYJ0, EC 2.8.1.8
  [[Fe-S] cluster scaffold protein carrying a second [4Fe-4S](2+) cluster] + N(6)-octanoyl-L-lysyl-[protein] + 2 oxidized [2Fe-2S]-[ferredoxin] + 2 S-adenosyl-L-methionine + 4 H(+) = [[Fe-S] cluster scaffold protein] + N(6)-[(R)-dihydrolipoyl]-L-lysyl-[protein] + 4 Fe(3+) + 2 hydrogen sulfide + 2 5'-deoxyadenosine + 2 L-methionine + 2 reduced [2Fe-2S]-[ferredoxin] [RHEA:16585]
  Cofactors: [4Fe-4S] cluster
  Location: Cytoplasm
  Function: Catalyzes the radical-mediated insertion of two sulfur atoms into the C-6 and C-8 positions of the octanoyl moiety bound to the lipoyl domains of lipoate-dependent enzymes, thereby converting the octanoylated domains into lipoylated derivatives.
  Evidence for the pathway: by sequence model
